EC 3.4.21.5: thrombin (BRENDA) (part 7 of 14)
Reaction: selective cleavage of Arg-/-Gly bonds in fibrinogen to form fibrin and release fibrinopeptides A and B

Inhibitors (-) (continued):
- melagatran (effect of introducing substituted amine residues with increased chain length in the P3 residue of melagatran. The association rate becomes faster when the lipophilicity of the inhibitors is increased. This is coupled to an increased enthalpic component and a corresponding decreased entropic component. The dissociation rates are reduced with an increase in chain length, with only a smaller increase and a decrease in the enthalpic and entropic components, respectively. The affinity increases with an increase in chain length, with similar changes in the enthalpic and entropic components. The interaction of melagatran is the most enthalpy-driven interaction. The orientation of the P1 and P2 parts of the molecules is very similar, but there are significant differences in the interaction between the terminal part of the P3 side chain and the binding pocket); Homo sapiens [Winquist 2013]
- melagatran (i.e. carboxymethyl-(R)-cyclohexylglycine-L-azetidine-2-carboxylic acid 4-amidinobenzylamine); Homo sapiens [Deinum 2002]
- melagatran (reversible, active site directed direct thrombin inhibitor, active form of ximelagatran); Homo sapiens [Weitz 2003]
- methyl (3S)-1-[3-carbamimidoyl-N-(naphthalen-2-ylsulfonyl)phenylalanyl]-2-oxopiperidine-3-carboxylate; Homo sapiens [Nicolotti 2010]
- methyl (3S)-1-[3-carbamimidoyl-N-(naphthalen-2-ylsulfonyl)phenylalanyl]piperidine-3-carboxylate; Homo sapiens [Nicolotti 2010]
- methyl 3-carbamimidoyl-N-(naphthalen-2-ylsulfonyl)phenylalanyl-L-prolinate; Homo sapiens [Nicolotti 2010]
- methyl N-[(4-tert-butylphenyl)sulfonyl]glycyl-3-carbamimidoyl-L-phenylalaninate; Homo sapiens [Nicolotti 2010]
- methyl N-[[2-(benzyloxy)phenyl][(3-carbamimidoylphenyl)amino]acetyl]-3-(phenyldisulfanyl)alaninate; Homo sapiens [Nicolotti 2010]
- methyl N-[[4-(hydroxymethyl)-2,3,6-trimethylphenyl]sulfonyl]glycyl-3-carbamimidoyl-L-phenylalaninate; Homo sapiens [Nicolotti 2010]
- methyl S-benzyl-N-[[(3-carbamimidoylphenyl)amino](2,3-dimethoxyphenyl)acetyl]cysteinate; Homo sapiens [Nicolotti 2010]
- methyl S-benzyl-N-[[(4-carbamimidoylphenyl)amino](2-fluoro-4,5-dimethoxyphenyl)acetyl]cysteinate; Homo sapiens [Nicolotti 2010]
- MH18 (i.e. SDQGDVAEPKMHKTAPPFDFEAIPEEYLDDES, a variegin variant, a fast, tight-binding, noncompetitive inhibitor); Homo sapiens [Koh 2011]
- MH18H12A (i.e. SDQGDVAEPKMAKTAPPFDFEAIPEEYLDDES, a variegin variant, a fast, tight-binding, noncompetitive inhibitor); Homo sapiens [Koh 2011]
- MH18Ysulf (i.e. SDQGDVAEPKMHKTAPPFDFEAIPEEYsulfLDDES, a variegin variant, a fast, tight-binding, noncompetitive inhibitor); Homo sapiens [Koh 2011]
- MH22 (i.e. SDQGDVAEPKMHKTAPPFDFEAIPEEYLDDES, a variegin variant, a fast, tight-binding, noncompetitive inhibitor); Homo sapiens [Koh 2011]
- MH22A22E (i.e. SDQGDVAEPKMHKTAPPFDFEEIPEEYLDDES, a variegin variant, a fast, tight-binding, noncompetitive inhibitor); Homo sapiens [Koh 2011]
- myricetin; Bos taurus [Liu 2010]
- Myricitrin (slight inhibition); Bos taurus [Liu 2010]
- N-(3-chlorobenzyl)-1-(3-cyclohexylpropanoyl)-L-prolinamide; Homo sapiens [Muley 2010]
- N-(3-chlorobenzyl)-1-(3-cyclopentylpropanoyl)-L-prolinamide; Homo sapiens [Muley 2010]
- N-(3-chlorobenzyl)-1-(cyclohexylacetyl)-L-prolinamide; Homo sapiens [Muley 2010]
- N-(4-carbamimidoylbenzyl)-2-(1-[[(4-chloro-2-methoxyphenyl)sulfonyl]amino]-4-methyl-2-oxo-1,2-dihydropyridin-3-yl)acetamide (13fold selectivity for thrombim over trypsin); Homo sapiens [Hanessian 2008]
- N-(4-carbamimidoylbenzyl)-2-(1-[[2-(2,5-dimethylphenyl)ethyl]amino]-4-methyl-2-oxo-1,2-dihydropyridin-3-yl)acetamide (23fold selectivity for thrombim over trypsin); Homo sapiens [Hanessian 2008]
- N-(4-carbamimidoylbenzyl)-2-(4-methyl-1-[[2-(2-methylphenyl)ethyl]amino]-2-oxo-1,2-dihydropyridin-3-yl)acetamide (42fold selectivity for thrombim over trypsin); Homo sapiens [Hanessian 2008]
- N-(4-carbamimidoylbenzyl)-2-[4-methyl-2-oxo-1-[(2-phenylethyl)amino]-1,2-dihydropyridin-3-yl]acetamide (16fold selectivity for thrombim over trypsin); Homo sapiens [Hanessian 2008]
- N-[(1R)-2-[(2S)-2-[(4-carbamimidoylbenzyl)carbamoyl]azetidin-1-yl]-1-cyclohexyl-2-oxoethyl]glycine; Homo sapiens [Nicolotti 2010]
- N-[(4-carbamimidoylphenyl)sulfonyl]glycyl-3-carbamimidoyl-L-phenylalanine; Homo sapiens [Nicolotti 2010]
- N-[3-[2-(3-chlorobenzyl)-2H-tetrazol-5-yl]phenyl]methanesulfonamide (45% inhibition at 0.01 mM); Homo sapiens [Siles 2011]
- N-[4-[amino(iminio)methyl]benzyl]-1-[(2R)-2-ammonio-2-cyclohexylacetyl]-L-prolinamide dichloride; Homo sapiens [Muley 2010]
- N-[4-[amino(iminio)methyl]benzyl]-1-[(2R)-2-ammonio-3,3-dimethylbutanoyl]-L-prolinamide dichloride; Homo sapiens [Muley 2010]
- N-[4-[amino(iminio)methyl]benzyl]-1-[(2R)-2-ammonio-3-methylbutanoyl]-L-prolinamide dichloride; Homo sapiens [Muley 2010]
- N-[4-[amino(iminio)methyl]benzyl]-1-[(2R)-2-ammonio-3-phenylpropanoyl]-L-prolinamide dichloride; Homo sapiens [Muley 2010]
- N-[4-[amino(iminio)methyl]benzyl]-1-[(2R)-2-ammonio-4,4-dimethylpentanoyl]-L-prolinamide dichloride; Homo sapiens [Muley 2010]
- N-[4-[amino(iminio)methyl]benzyl]-1-[(2R)-2-ammonio-4-methylpentanoyl]-L-prolinamide dichloride; Homo sapiens [Muley 2010]
- N-[4-[amino(iminio)methyl]benzyl]-1-[(2R)-2-ammoniobutanoyl]-L-prolinamide dichloride; Homo sapiens [Muley 2010]
- N-alpha-(2-naphthylsulfonyl-glycyl)-4-amidinophenylalanine-piperidine (i.e. alpha-NAPAP); Homo sapiens [De Cristofaro 2004]
- N-benzyl-2-[(4-carbamimidoylphenyl)amino]-2-(3-methoxy-4-phenoxyphenyl)acetamide; Homo sapiens [Nicolotti 2010]
- naphthalen-2-yl 3-[[(2S)-3-(4-carbamimidoylphenyl)-1-oxo-1-(piperazin-1-yl)propan-2-yl]amino]-3-oxopropane-1-sulfonate; Homo sapiens [Nicolotti 2010]
- napsagatran; Homo sapiens [Russo 1997]
- napsagatran (binding mode to the enzyme, crystal structure); Bos taurus, Homo sapiens [Dullweber 2001]
- napsagatran ethyl ester (binding mode to the enzyme, crystal structure); Bos taurus, Homo sapiens [Dullweber 2001]
- naringenin (slight inhibition); Bos taurus [Liu 2010]
- naringin (slight inhibition); Bos taurus [Liu 2010]
- nexin-1 (potent endogenous thrombin inhibitor); Homo sapiens [Argueelles 2010]
- paraoxon; Homo sapiens [Kovach 2009]
- Phe-Pro-Arg-chloromethyl ketone (complete inhibition, noncompetitive); Homo sapiens [Zavyalova 2015]
- Phe-Pro-Arg-chloromethyl ketone (i.e. PPACK); Homo sapiens [Meh 2001]
- PMSF (2 mM, complete inhibition); Deinagkistrodon acutus [Li 2018]
- propan-2-yl N-(naphthalen-2-ylsulfonyl)glycyl-3-carbamimidoyl-D-phenylalaninate; Homo sapiens [Nicolotti 2010]
- Protease nexin-1; Mus musculus [Thevenet 2009]
- puerarin (slight inhibition); Bos taurus [Liu 2010]
- quercetin; Bos taurus [Liu 2010]
- quercetin 3-O-rhamnose(1-2)glucose(6-1)rhamnose (slight inhibition); Bos taurus [Liu 2010]
- RA-1008 (a synthetic, low-molecular cyanopeptide-analogue inhibitor, binding structure and inhibition mechanism, overview); Homo sapiens [Radau 2007]
- RA-1014 (a synthetic, low-molecular cyanopeptide-analogue inhibitor, binding structure and inhibition mechanism, overview); Homo sapiens [Radau 2007]
- RGD-hirudin (recombinant hirudin containing the RGD motif which competitively inhibits the binding of fibrinogen to GP IIb/IIIa on platelets. Specific anti-thrombin activity of RGD-hirudin is 12000 ATU/mg and equivalent to native hirudin, and it addiotionally inhibits platelet aggregation); Oryctolagus cuniculus [Mo 2008]
- rutin (slight inhibition); Bos taurus [Liu 2010]
- RWJ-50353 (carboxylated derivative of RWJ-51438, benzothiazole-activated inhibitor); Homo sapiens [Recacha 2000]
- RWJ-51438 (benzothiazole-activated inhibitor, binds to His57 of the enzyme via hydrogen bond, the carboxylate substituent on the benzothiazole group forms salt bridges with Lys60F NZ and the NZ of the symmetry-related residues Lys236 and Lys240, which introduces steric effects that perturb the 60A-60I insertion loop, especially at residues Trp60D and Phe60H); Homo sapiens [Recacha 2000]
- sodium 3-(2-carboxyethyl)-6-methoxy-2-methyl-1-benzofuran-5-yl sulfate (about 35% inhibition at 2.6 mM); Homo sapiens [Verghese 2009]
- sodium 3-(5-hydroxy-6-methoxy-2-methyl-1-benzofuran-3-yl)propanoate (about 40% inhibition at 2.6 mM); Homo sapiens [Verghese 2009]
- sulfated fucan (from brown seaweed Ascophylum nodosum, chemical composition, inhibitory potential in anticoagulation assay, inhibition of thrombin generation by thromboplastin); Homo sapiens [Mourao 2001]
- sulfated glycoprotein Ibalpha(268-282) peptide (sulfated at all tyrosine residues, binds to exosite II of the enzyme, inhibits activation of factor VIII and cleavage of factor VIII(341-376) peptide to more than 70%); Homo sapiens [De Cristofaro 2003a]
- sulfated polysaccharides from green algae (8 different variants of Codium sp., Caulerpa okamura, Caulerpa brachypus, Monostroma nitidum and Monostrum latissimum, composition overview, inhibition is mediated by heparin cofactor HCII, hirudin(54-65) peptide protects partially, HD22, a ssDNA aptamer, also protects, allosteric inhibition mechanism); Homo sapiens [Hayakawa 2000]
- suramin (i.e. 8, 8'-[carbonylbis[imino-3,1-phenylenecarbonylimino(4-methyl-3,1-phenylene)carbonylimino]]bis-1,3,5-naphthalenetrisulfonic acid, non-competitive inhibitor of human alpha-thrombin activity over fibrinogen); Homo sapiens [Lima 2009]
- thrombin inhibitor from Naja haje (thrombin inhibitor from Naja haje is a noncytotoxic phospholipase A2, mixed-type inhibitor of thrombin, inhibits the fibrinogenolytic and amidolytic activities of thrombin as well as its ability to induce platelet aggregation, it does not hydrolyze thrombin); Bos taurus, Homo sapiens [Osipov 2010]
- thrombin-binding aptamer (a consensus DNA 15-mer that binds specifically to human alpha-thrombin at nanomolar concentrations and inhibits its procoagulant functions. A a modified thrombin-binding aptamer, containing a 5'-5' inversion-of-polarity site, is more stable and to possesses a higher thrombin affinity than its unmodified counterpart); Homo sapiens [Russo Krauss 2010]
- Thrombomodulin (complex formation on endothelial cell surfaces blocks thrombin activity); Bos taurus [Iyaguchi 2007]
- thrombomodulin(408-426) peptide (thrombin binding sequence is GDYYEDSYEDISAYLL, competitive); Homo sapiens [Meh 2001]
- tinzaparin (a low-molecular-weight heparin, an effective inhibitor of thrombin generation and thrombin activity in plasma); Homo sapiens [Kerk 2010]
- Toggle-25 t (partial inhibition, noncompetitive); Homo sapiens [Zavyalova 2015]
- tosyl-Lys chloromethyl ketone; Homo sapiens [Bezaud 1988]
- typhaneoside (slight inhibition); Bos taurus [Liu 2010]
- variegin (i.e. SDQGDVAEPKMHKTAPPFDFEAIPEEYLDDES, isolated from the tropical bont tick, the molecule exhibits a unique two-modes inhibitory property on thrombin active site, i.e. competitive before cleavage, noncompetitive after cleavage, overview. Mechanism of thrombin inhibition by disrupting the charge relay system, a fast, tight-binding, competitive inhibitor); Homo sapiens [Koh 2011]
- warfarin; Rattus norvegicus [Kamali 2009]
- ximelagatran; Rattus norvegicus [Kamali 2009]
- ximelagatran (prodrug of melagatran); Homo sapiens [Schaden 2010]
- Y-27632 (attenuates thrombin-mediated phosphorylation of p38MAPK and p65); Homo sapiens [Kawanami 2011]

Ki:
- inhibition kinetics; Homo sapiens [De Cristofaro 2003a, Sutherland 2006]
- inhibition kinetics for napsagatran and napsagatran ethyl ester in presence of NaCl or KCl and at 4 different temperatures; Bos taurus [Dullweber 2001]
- inhibition kinetics, overview; Homo sapiens [Zavyalova 2012]
- kinetics at 25°C and 37°C, thermodynamic analysis of inhibitor binding and interaction; Homo sapiens [Deinum 2002]
- 0.00000000000014 mM for RWJ-50353; Homo sapiens [Recacha 2000]
- 0.0000000000011 mM for RWJ-51438; Homo sapiens [Recacha 2000]
- 0.0000000000493 mM for dipetalogastin II (pH 8.0, 37°C); Homo sapiens [Lopez 2003]
- 0.000000000125 mM for inhibitor from Dipetalogaster maximus (pH 8.0, 25°C); Homo sapiens [Lange 2000]
- 0.000000000237 mM for Hirudin (pH 8.0, 37°C); Homo sapiens [Lopez 2003]
- 0.000000000446 mM for dipetarudin (pH 8.0, 37°C); Homo sapiens [Lopez 2003]
- 0.00000004 mM for DV24K10RY (pH and temperature not specified in the publication, after no preincubation time); Homo sapiens [Koh 2011]
- 0.00000006 mM for DV24Ysulf (pH and temperature not specified in the publication, after no preincubation time); Homo sapiens [Koh 2011]
- 0.0000001 mM for beta-phenyl-D-phenylalanyl-N-(4-carbamimidoylbenzyl)-L-prolinamide (in 50 mM Tris-HCl, pH 7.4, 154 mM NaCl, 5% dimethyl sulfoxide, 0.1% (w/v) PEG 8000, at 25 °C); Homo sapiens [Baum 2009]
- 0.00000015 mM for DV24K10RY (pH and temperature not specified in the publication, after no preincubation time); Homo sapiens [Koh 2011]
- 0.00000026 mM for DV24K10RY (pH and temperature not specified in the publication, after no preincubation time); Homo sapiens [Koh 2011]
- 0.00000031 mM for DV24 (pH and temperature not specified in the publication, after no preincubation time); Homo sapiens [Koh 2011]
- 0.00000031 mM for EP25A22E (pH and temperature not specified in the publication, after no preincubation time); Homo sapiens [Koh 2011]
- 0.00000032 mM for EP21 (pH and temperature not specified in the publication, after no preincubation time); Homo sapiens [Koh 2011]
- 0.00000032 mM for variegin (synthetic molecule, pH and temperature not specified in the publication, after no preincubation time); Homo sapiens [Koh 2011]
- 0.00000033 mM for DV24Yphos (pH and temperature not specified in the publication, after no preincubation time); Homo sapiens [Koh 2011]
- 0.00000037 mM for EP25 (pH and temperature not specified in the publication, after no preincubation time); Homo sapiens [Koh 2011]
- 0.0000006 mM for DV23K10R (pH and temperature not specified in the publication, after no preincubation time); Homo sapiens [Koh 2011]
- 0.00000066 mM for N-alpha-(2-naphthylsulfonyl-glycyl)-4-amidinophenylalanine-piperidine (pH 8.0, 25°C, mutant DELTAK9); Homo sapiens [De Cristofaro 2004]
- 0.00000125 mM for MH18Ysulf (pH and temperature not specified in the publication, after no preincubation time); Homo sapiens [Koh 2011]
- 0.0000013 mM for 1-[N-[2-(amidinoaminooxy)ethyl]amino]carbonylmethyl-6-methyl-3-[2,2-difluoro-2-phenylethylamino]pyrazinone; Homo sapiens [Lu 2010]
- 0.0000013 mM for melagatran (pH 7.4, 25°C); Homo sapiens [Deinum 2002]
- 0.0000014 mM for antithrombin III (pH 7.4, 37°C); Homo sapiens [Zavyalova 2015]
- 0.0000017 mM for 1-[N-[2-(amidinoaminooxy)ethyl]amino]carbonylmethyl-6-chloro-3-[2,2-difluoro-2-phenylethylamino]pyrazinone; Homo sapiens [Lu 2010]
- 0.00000175 mM for bivalirudin (pH 7.4, 37°C); Homo sapiens [Zavyalova 2015]
- 0.0000021 mM for N-alpha-(2-naphthylsulfonyl-glycyl)-4-amidinophenylalanine-piperidine (pH 8.0, 25°C, wild-type enzyme); Homo sapiens [De Cristofaro 2004]
- 0.0000022 mM for DV23 (pH and temperature not specified in the publication, after no preincubation time); Homo sapiens [Koh 2011]
- 0.0000023 mM for 1-[N-[2-(amidinoaminooxy)ethyl]amino]carbonylmethyl-6-cyano-3-[2,2-difluoro-2-phenylethylamino]pyrazinone; Homo sapiens [Lu 2010]
- 0.0000023 mM for hirulog-1 (pH and temperature not specified in the publication, after no preincubation time); Homo sapiens [Koh 2011]
- 0.0000026 mM for 3-(benzyl(2-(4-carbamimidoylbenzyl)-4-methyl-3-oxo-3,4-dihydro-2H-1,4-benzoxazin-7-yl)amino)-3-oxopropanoic acid; Homo sapiens [Ilas 2008]
- 0.000003 mM for CH-248 (pH 7.4, 25°C); Homo sapiens [Deinum 2002]
- 0.0000032 mM for DV24H12A (pH and temperature not specified in the publication, after no preincubation time); Homo sapiens [Koh 2011]
- 0.0000036 mM for ethyl 2-(benzyl(2-(4-carbamimidoylbenzyl)-4-methyl-3-oxo-3,4-dihydro-2H-1,4-benzoxazin-7-yl)amino)-2-oxoacetate; Homo sapiens [Ilas 2008]
- 0.000004 mM for D-phenylalanyl-N-(4-carbamimidoylbenzyl)-L-prolinamide (in 50 mM Tris-HCl, pH 7.4, 154 mM NaCl, 5% dimethyl sulfoxide, 0.1% (w/v) PEG 8000, at 25 °C); Homo sapiens [Baum 2009]
- 0.000004 mM for N-[4-[amino(iminio)methyl]benzyl]-1-[(2R)-2-ammonio-3-phenylpropanoyl]-L-prolinamide dichloride (in 50 mM Tris-HCl, pH 7.4, 154 mM NaCl, 5% (v/v) DMSO, 0.1% (w/v) PEG 8000, at 25°C); Homo sapiens [Muley 2010]
- 0.0000043 mM for inogatran (pH 7.4, 25°C); Homo sapiens [Deinum 2002]
- 0.0000045 mM for dabigatran; Homo sapiens [Stangier 2009, Turpie 2009]
- 0.0000064 mM for argatroban (pH 7.4, 37°C); Homo sapiens [Zavyalova 2015]
- 0.0000065 mM for 3-(benzyl(2-(4-carbamimidoylbenzyl)-4-methyl-3-oxo-3,4-dihydro-2H-1,4-benzoxazin-7-yl)amino)-4-oxobutanoic acid; Homo sapiens [Ilas 2008]
- 0.0000068 mM for 1-[N-[2-(amidinoaminooxy)ethyl]amino]carbonylmethyl-6-methyl-3-(2,2-diphenylethylamino)pyrazinone; Homo sapiens [Lu 2010]
- 0.00001 mM for Toggle-25 t (pH 7.4, 37°C); Homo sapiens [Zavyalova 2015]
- 0.000011 mM for 1-[N-[2-(amidinoaminooxy)ethyl]amino]carbonylmethyl-6-methyl-3-(4-methoxyphenethylamino)pyrazinone; Homo sapiens [Lu 2010]
- 0.000011 mM for N-[4-[amino(iminio)methyl]benzyl]-1-[(2R)-2-ammonio-4,4-dimethylpentanoyl]-L-prolinamide dichloride (in 50 mM Tris-HCl, pH 7.4, 154 mM NaCl, 5% (v/v) DMSO, 0.1% (w/v) PEG 8000, at 25°C); Homo sapiens [Muley 2010]
- 0.000012 mM for 1-[N-[2-(amidinoaminooxy)ethyl]amino]carbonylmethyl-6-methyl-3-[2-(1-naphthalene)ethyl]aminopyrazinone; Homo sapiens [Lu 2010]
- 0.000013 mM for 1-[N-[2-(amidinoaminooxy)ethyl]amino]carbonylmethyl-6-methyl-3-(4-fluorophenethylamino)pyrazinone; Homo sapiens [Lu 2010]
- 0.0000141 mM for MH22 (pH and temperature not specified in the publication, after no preincubation time); Homo sapiens [Koh 2011]
- 0.0000149 mM for MH18 (pH and temperature not specified in the publication, after no preincubation time); Homo sapiens [Koh 2011]
- 0.000015 mM for 1-[N-[2-(amidinoaminooxy)ethyl]amino]carbonylmethyl-6-methyl-3-(2-[2,4-difluorophenyl]ethylamino)pyrazinone; Homo sapiens [Lu 2010]
- 0.0000151 mM for MH22A22E (pH and temperature not specified in the publication, after no preincubation time); Homo sapiens [Koh 2011]
- 0.00002 mM for N-[4-[amino(iminio)methyl]benzyl]-1-[(2R)-2-ammonio-4-methylpentanoyl]-L-prolinamide dichloride (in 50 mM Tris-HCl, pH 7.4, 154 mM NaCl, 5% (v/v) DMSO, 0.1% (w/v) PEG 8000, at 25°C); Homo sapiens [Muley 2010]
- 0.0000208 mM for Phe-Pro-Arg-chloromethyl ketone (pH 7.4, 37°C); Homo sapiens [Zavyalova 2015]
- 0.000023 mM for N-[4-[amino(iminio)methyl]benzyl]-1-[(2R)-2-ammonio-2-cyclohexylacetyl]-L-prolinamide dichloride (in 50 mM Tris-HCl, pH 7.4, 154 mM NaCl, 5% (v/v) DMSO, 0.1% (w/v) PEG 8000, at 25°C); Homo sapiens [Muley 2010]
- 0.000024 mM for L-Phe-L-Pro-L-Arg-chloromethylketone (at pH 7.0 in 0.05 M phosphate buffer and 0.15 M NaCl at 25°C); Homo sapiens [Kovach 2009]
- 0.000025 mM for HD22 (pH 8.0, 25°C); Homo sapiens [De Cristofaro 2003a]
- 0.000037 mM for 1-[N-[2-(amidino-N'-methylaminooxy)ethyl]amino]carbonylmethyl-6-methyl-3-(2-[4-methylphenyl]ethylamino)pyrazinone; Homo sapiens [Lu 2010]
- 0.000044 mM for 1-[N-[2-(amidinoaminooxy)ethyl]amino]carbonylmethyl-6-methyl-3-(2-[5-indanyl]ethylamino)pyrazinone; Homo sapiens [Lu 2010]
- 0.000047 mM for 1-[N-[2-(amidinoaminooxy)ethyl]amino]carbonylmethyl-6-methyl-3-(2-[3,4-difluorophenyl]ethylamino)pyrazinone; Homo sapiens [Lu 2010]
- 0.000047 mM for 1-[N-[2-(amidinoaminooxy)ethyl]amino]carbonylmethyl-6-methyl-3-(2-[4-trifluoromethylphenyl]ethylamino)pyrazinone; Homo sapiens [Lu 2010]
- 0.000047 mM for beta-phenyl-D-phenylalanyl-N-(3-chlorobenzyl)-L-prolinamide (in 50 mM Tris-HCl, pH 7.4, 154 mM NaCl, 5% dimethyl sulfoxide, 0.1% (w/v) PEG 8000, at 25 °C); Homo sapiens [Baum 2009]
- 0.000066 mM for 1-[N-[2-(amidinoaminooxy)ethyl]amino]carbonylmethyl-6-methyl-3-(4-ethylphenethylamino)pyrazinone; Homo sapiens [Lu 2010]
- 0.00007 mM for N-[4-[amino(iminio)methyl]benzyl]-1-[(2R)-2-ammonio-3-methylbutanoyl]-L-prolinamide dichloride (in 50 mM Tris-HCl, pH 7.4, 154 mM NaCl, 5% (v/v) DMSO, 0.1% (w/v) PEG 8000, at 25°C); Homo sapiens [Muley 2010]
- 0.0000728 mM for thrombin inhibitor from Naja haje (in 10 mM imidazole buffer (pH 7.4), at 37°C); Bos taurus [Osipov 2010]
- 0.0001 mM for (2R)-1-[(2S)-2-[(3-chlorobenzyl)carbamoyl]pyrrolidin-1-yl]-3-cyclohexyl-1-oxopropan-2-aminium chloride (in 50 mM Tris-HCl, pH 7.4, 154 mM NaCl, 5% (v/v) DMSO, 0.1% (w/v) PEG 8000, at 25°C); Homo sapiens [Muley 2010]
- 0.00012 mM for 1-[N-[2-(amidinoaminooxy)ethyl]amino]carbonylmethyl-6-methyl-3-(3,4-dimethoxyphenylethylamino)pyrazinone; Homo sapiens [Lu 2010]
- 0.00015 mM for (1R)-2-[(2S)-2-[(3-chlorobenzyl)carbamoyl]pyrrolidin-1-yl]-1-cyclohexyl-2-oxoethanaminium chloride (in 50 mM Tris-HCl, pH 7.4, 154 mM NaCl, 5% (v/v) DMSO, 0.1% (w/v) PEG 8000, at 25°C); Homo sapiens [Muley 2010]
- 0.00015 mM for N-[4-[amino(iminio)methyl]benzyl]-1-[(2R)-2-ammonio-3,3-dimethylbutanoyl]-L-prolinamide dichloride (in 50 mM Tris-HCl, pH 7.4, 154 mM NaCl, 5% (v/v) DMSO, 0.1% (w/v) PEG 8000, at 25°C); Homo sapiens [Muley 2010]
- 0.00018 mM for (2R)-1-[(2S)-2-[(3-chlorobenzyl)carbamoyl]pyrrolidin-1-yl]-1-oxo-3-phenylpropan-2-aminium chloride (in 50 mM Tris-HCl, pH 7.4, 154 mM NaCl, 5% (v/v) DMSO, 0.1% (w/v) PEG 8000, at 25°C); Homo sapiens [Muley 2010]
- 0.00018 mM for (2S)-1-[(2R)-2-aminobutanoyl]-N-(4-carbamimidoylbenzyl)pyrrolidine-2-carboxamide (in 50 mM Tris-HCl, pH 7.4, 154 mM NaCl, 5% dimethyl sulfoxide, 0.1% (w/v) PEG 8000, at 25 °C); Homo sapiens [Baum 2009]
- 0.00018 mM for D-phenylalanyl-N-(3-chlorobenzyl)-L-prolinamide (in 50 mM Tris-HCl, pH 7.4, 154 mM NaCl, 5% dimethyl sulfoxide, 0.1% (w/v) PEG 8000, at 25 °C); Homo sapiens [Baum 2009]
- 0.00018 mM for N-[4-[amino(iminio)methyl]benzyl]-1-[(2R)-2-ammoniobutanoyl]-L-prolinamide dichloride (in 50 mM Tris-HCl, pH 7.4, 154 mM NaCl, 5% (v/v) DMSO, 0.1% (w/v) PEG 8000, at 25°C); Homo sapiens [Muley 2010]
- 0.0003 mM for benzamidine; Homo sapiens [Guimaraes 2002]
- 0.000329 mM for MH18H12A (pH and temperature not specified in the publication, after no preincubation time); Homo sapiens [Koh 2011]
- 0.00041 mM for (2R)-1-[(2S)-2-[(3-chlorobenzyl)carbamoyl]pyrrolidin-1-yl]-4,4-dimethyl-1-oxopentan-2-aminium chloride (in 50 mM Tris-HCl, pH 7.4, 154 mM NaCl, 5% (v/v) DMSO, 0.1% (w/v) PEG 8000, at 25°C); Homo sapiens [Muley 2010]
- 0.00043 mM for (1R)-2-[(2S)-2-[(3-chlorobenzyl)carbamoyl]pyrrolidin-1-yl]-1-cyclopentyl-2-oxoethanaminium chloride (in 50 mM Tris-HCl, pH 7.4, 154 mM NaCl, 5% (v/v) DMSO, 0.1% (w/v) PEG 8000, at 25°C); Homo sapiens [Muley 2010]
- 0.00054 mM for (2R)-1-[(2S)-2-[(3-chlorobenzyl)carbamoyl]pyrrolidin-1-yl]-4-methyl-1-oxopentan-2-aminium chloride (in 50 mM Tris-HCl, pH 7.4, 154 mM NaCl, 5% (v/v) DMSO, 0.1% (w/v) PEG 8000, at 25°C); Homo sapiens [Muley 2010]
- 0.00062 mM for 4-amidinophenylpyruvate; Homo sapiens [Guimaraes 2002]
- 0.00075 mM for amino[4-([[1-(3-phenylpropanoyl)-L-prolyl]amino]methyl)phenyl]methaniminium chloride (in 50 mM Tris-HCl, pH 7.4, 154 mM NaCl, 5% (v/v) DMSO, 0.1% (w/v) PEG 8000, at 25°C); Homo sapiens [Muley 2010]
- 0.00088 mM for (E)-N-(3-[[1-(1-benzothiophen-2-ylmethyl)-1H-1,2,3-triazol-4-yl]methoxy]phenyl)-2-(3-chlorophenyl)ethenesulfonamide (pH and temperature not specified in the publication); Homo sapiens [Siles 2011]
- 0.00092 mM for (2R)-1-[(2S)-2-[(3-chlorobenzyl)carbamoyl]pyrrolidin-1-yl]-3,3-dimethyl-1-oxobutan-2-aminium chloride (in 50 mM Tris-HCl, pH 7.4, 154 mM NaCl, 5% (v/v) DMSO, 0.1% (w/v) PEG 8000, at 25°C); Homo sapiens [Muley 2010]
- 0.00094 mM for amino[4-([[1-(3,3-dimethylbutanoyl)-L-prolyl]amino]methyl)phenyl]methaniminium chloride (in 50 mM Tris-HCl, pH 7.4, 154 mM NaCl, 5% (v/v) DMSO, 0.1% (w/v) PEG 8000, at 25°C); Homo sapiens [Muley 2010]
- 0.00117 mM for amino[4-([[1-(3-cyclohexylpropanoyl)-L-prolyl]amino]methyl)phenyl]methaniminium chloride (in 50 mM Tris-HCl, pH 7.4, 154 mM NaCl, 5% (v/v) DMSO, 0.1% (w/v) PEG 8000, at 25°C); Homo sapiens [Muley 2010]
- 0.00118 mM for amino[4-([[1-(3-cyclopentylpropanoyl)-L-prolyl]amino]methyl)phenyl]methaniminium chloride (in 50 mM Tris-HCl, pH 7.4, 154 mM NaCl, 5% (v/v) DMSO, 0.1% (w/v) PEG 8000, at 25°C); Homo sapiens [Muley 2010]
- 0.00128 mM for amino[4-([[1-(4-methylpentanoyl)-L-prolyl]amino]methyl)phenyl]methaniminium chloride (in 50 mM Tris-HCl, pH 7.4, 154 mM NaCl, 5% (v/v) DMSO, 0.1% (w/v) PEG 8000, at 25°C); Homo sapiens [Muley 2010]
- 0.00142 mM for [amino(4-[[([(2S)-1-[(2R)-2-ammoniopropanoyl]pyrrolidin-2-yl]carbonyl)amino]methyl]phenyl)methylidene]ammonium dichloride (in 50 mM Tris-HCl, pH 7.4, 154 mM NaCl, 5% (v/v) DMSO, 0.1% (w/v) PEG 8000, at 25°C); Homo sapiens [Muley 2010]
- 0.0015 mM for hirugen (pH 7.4, 37°C); Homo sapiens [Zavyalova 2015]
- 0.00164 mM for amino[4-([[1-(cyclopentylacetyl)-L-prolyl]amino]methyl)phenyl]methaniminium chloride (in 50 mM Tris-HCl, pH 7.4, 154 mM NaCl, 5% (v/v) DMSO, 0.1% (w/v) PEG 8000, at 25°C); Homo sapiens [Muley 2010]
- 0.00171 mM for (E)-N-(3-[[1-(1-benzothiophen-2-ylmethyl)-1H-1,2,3-triazol-4-yl]methoxy]phenyl)-2-(3-nitrophenyl)ethenesulfonamide (pH and temperature not specified in the publication); Homo sapiens [Siles 2011]
- 0.00175 mM for (E)-2-(3-aminophenyl)-N-(3-[[1-(1-benzothiophen-2-ylmethyl)-1H-1,2,3-triazol-4-yl]methoxy]phenyl)ethenesulfonamide (pH and temperature not specified in the publication); Homo sapiens [Siles 2011]
- 0.00197 mM for (E)-N-(3-[[1-(1-benzothiophen-2-ylmethyl)-1H-1,2,3-triazol-4-yl]methoxy]phenyl)-2-[3-(trifluoromethyl)phenyl]ethenesulfonamide (pH and temperature not specified in the publication); Homo sapiens [Siles 2011]
- 0.00227 mM for (E)-N-(3-[[1-(1-benzothiophen-2-ylmethyl)-1H-1,2,3-triazol-4-yl]methoxy]phenyl)-2-(3-fluorophenyl)ethenesulfonamide (pH and temperature not specified in the publication); Homo sapiens [Siles 2011]
- 0.00254 mM for (2R)-1-[(2S)-2-[(3-chlorobenzyl)carbamoyl]pyrrolidin-1-yl]-3-methyl-1-oxobutan-2-aminium chloride (in 50 mM Tris-HCl, pH 7.4, 154 mM NaCl, 5% (v/v) DMSO, 0.1% (w/v) PEG 8000, at 25°C); Homo sapiens [Muley 2010]
- 0.00265 mM for heparin (pH 7.4, 37°C); Homo sapiens [Zavyalova 2015]
- 0.00361 mM for amino[4-([[1-(cyclohexylacetyl)-L-prolyl]amino]methyl)phenyl]methaniminium chloride (in 50 mM Tris-HCl, pH 7.4, 154 mM NaCl, 5% (v/v) DMSO, 0.1% (w/v) PEG 8000, at 25°C); Homo sapiens [Muley 2010]
- 0.00381 mM for amino[4-([[1-(3-methylbutanoyl)-L-prolyl]amino]methyl)phenyl]methaniminium chloride (in 50 mM Tris-HCl, pH 7.4, 154 mM NaCl, 5% (v/v) DMSO, 0.1% (w/v) PEG 8000, at 25°C); Homo sapiens [Muley 2010]
- 0.0046 mM for (E)-N-(3-[[1-(1,3-benzothiazol-2-ylmethyl)-1H-1,2,3-triazol-4-yl]methoxy]phenyl)-2-(3-nitrophenyl)ethenesulfonamide (pH and temperature not specified in the publication); Homo sapiens [Siles 2011]
- 0.0052 mM for (E)-N-[3-[2-(3-chlorobenzyl)-2H-tetrazol-5-yl]phenyl]-2-(3-methylphenyl)ethenesulfonamide (pH and temperature not specified in the publication); Homo sapiens [Siles 2011]
- 0.00543 mM for (E)-N-(3-[[1-(1,3-benzothiazol-2-ylmethyl)-1H-1,2,3-triazol-4-yl]methoxy]phenyl)-2-(3-chlorophenyl)ethenesulfonamide (pH and temperature not specified in the publication); Homo sapiens [Siles 2011]
- 0.0057 mM for amino[4-[([[(2S)-1-butanoylpyrrolidin-2-yl]carbonyl]amino)methyl]phenyl]methaniminium chloride (in 50 mM Tris-HCl, pH 7.4, 154 mM NaCl, 5% (v/v) DMSO, 0.1% (w/v) PEG 8000, at 25°C); Homo sapiens [Muley 2010]
- 0.0068 mM for (2S)-1-[(2R)-2-aminobutanoyl]-N-(3-chlorobenzyl)pyrrolidine-2-carboxamide (in 50 mM Tris-HCl, pH 7.4, 154 mM NaCl, 5% dimethyl sulfoxide, 0.1% (w/v) PEG 8000, at 25 °C); Homo sapiens [Baum 2009]
- 0.00681 mM for (2R)-1-[(2S)-2-[(3-chlorobenzyl)carbamoyl]pyrrolidin-1-yl]-1-oxobutan-2-aminium chloride (in 50 mM Tris-HCl, pH 7.4, 154 mM NaCl, 5% (v/v) DMSO, 0.1% (w/v) PEG 8000, at 25°C); Homo sapiens [Muley 2010]

References:
[Bezaud 1988] Bezaud, A.; Guillin, M.C. Enzymic and nonenzymic properties of human beta-thrombin (1988), J. Biol. Chem., 263, 3576-3581.
[Russo 1997] Russo, G.; Gast, A.; Schlaeger, E.J.; Angiolillo, A.; Pietropaolo, C. Stable expression and purification of a secreted human recombinant prethrombin-2 and its activation to thrombin (1997), Protein Expr. Purif., 10, 214-225.
[Recacha 2000] Recacha, R.; Costanzo, M.J.; Maryanoff, B.E.; Carson, M.; DeLucas, L.; Chattopadhyay, D. Structure of human alpha-thrombin complexed with RWJ-51438 at 1.7 A: unusual perturbation of the 60A-60I insertion loop (2000), Acta Crystallogr. Sect. D, 56, 1395-1400.
[Deinum 2002] Deinum, J.; Gustavsson, L.; Gyzander, E.; Kullman-Magnusson, M.; Edstroem, A.; Karlsson, R. A thermodynamic characterization of the binding of thrombin inhibitors to human thrombin, combining biosensor technology, stopped-Flow spectrophotometry, and microcalorimetry (2002), Anal. Biochem., 300, 152-162.
[De Cristofaro 2003a] De Cristofaro, R.; De Filippis, V. Interaction of the 268-282 region of glycoprotein Ibalpha with the heparin-binding site of thrombin inhibits the enzyme activation of factor VIII (2003), Biochem. J., 373, 593-601.
[Hayakawa 2000] Hayakawa, Y.; Hayashi, T.; Lee, J.; Srisomporn, P.; Maeda, M.; Ozawa, T.; Sakuragawa, N. Inhibition of thrombin by sulfated polysaccharides isolated from green algae (2000), Biochim. Biophys. Acta, 1543, 86-94.
[Lange 2000] Lange, U.; Keilholz, W.; Schaub, G.A.; Landmann, H.; Markwardt, F.; Nowak, G. Biochemical characterization of a thrombin inhibitor from the bloodsucking bug Dipetalogaster maximus (2000), Haemostasis, 29, 204-211.
[De Cristofaro 2004] De Cristofaro, R.; Akhavan, S.; Altomare, C.; Carotti, A.; Peyvandi, F.; Mannucci, P.M. A natural prothrombin mutant reveals an unexpected influence of A-chain structure on the activity of human alpha-thrombin (2004), J. Biol. Chem., 279, 13035-13043.
[Lopez 2003] Lopez, M.; Mende, K.; Steinmetzer, T.; Nowak, G. Cloning, purification and biochemical characterization of dipetarudin, a new chimeric thrombin inhibitor (2003), J. Chromatogr. B, 786, 73-80.
[Guimaraes 2002] Guimaraes, C.R.W.; Bicca de Alencastro, R. Thrombin inhibition by novel benzamidine derivatives: a free-energy perturbation study (2002), J. Med. Chem., 45, 4995-5004.
[Dullweber 2001] Dullweber, F.; Stubbs, M.T.; Musil, D.; Sturzebecher, J.; Klebe, G. Factorising ligand affinity: a combined thermodynamic and crystallographic study of trypsin and thrombin inhibition (2001), J. Mol. Biol., 313, 593-614.
[Meh 2001] Meh, D.A.; Siebenlist, K.R.; Brennan, S.O.; Holyst, T.; Mosesson, M.W. The amino acid sequence in fibrin responsible for high affinity thrombin binding (2001), Thromb. Haemost., 85, 470-474.
[Mourao 2001] Mourao, P.A.; Boisson-Vidal, C.; Tapon-Bretaudiere, J.; Drouet, B.; Bros, A.; Fischer, A. Inactivation of thrombin by a fucosylated chondroitin sulfate from echinoderm (2001), Thromb. Res., 102, 167-176.
[Weitz 2003] Weitz, J.I. A novel approach to thrombin inhibition (2003), Thromb. Res., 109 Suppl 1, S17-22.
[Sutherland 2006] Sutherland, J.S.; Bhakta, V.; Filion, M.L.; Sheffield, W.P. The transferable tail: fusion of the N-terminal acidic extension of heparin cofactor II to alpha1-proteinase inhibitor M358R specifically increases the rate of thrombin inhibition (2006), Biochemistry, 45, 11444-11452.
[Radau 2007] Radau, G.; Fokkens, J. Design and X-ray crystal structures of human thrombin with synthetic cyanopeptide-analogues (2007), Pharmazie, 62, 83-88.
[Iyaguchi 2007] Iyaguchi, D.; Yao, M.; Watanabe, N.; Tanaka, I.; Toyota, E. Crystallization and preliminary x-ray studies of the unliganded wild-type bovine thrombin (2007), Protein Pept. Lett., 14, 923-924.
[Kamali 2009] Kamali, F.; Wood, P.; Ward, A. Vitamin K deficiency amplifies anticoagulation response to ximelagatran: possible implications for direct thrombin inhibitors and their clinical safety (2009), Ann. Hematol., 88, 141-149.
[Hanessian 2008] Hanessian, S.; Simard, D.; Bayrakdarian, M.; Therrien, E.; Nilsson, I.; Fjellstroem, O. Design, synthesis, and thrombin-inhibitory activity of pyridin-2-ones as P2/P3 core motifs (2008), Bioorg. Med. Chem. Lett., 18, 1972-1976.
[Ilas 2008] Ilas, J.; Tomasic, T.; Kikelj, D. Novel potent and selective thrombin inhibitors based on a central 1,4-benzoxazin-3(4H)-one scaffold (2008), J. Med. Chem., 51, 2863-2867.
[Mo 2008] Mo, W.; Zhang, Y.L.; Chen, H.S.; Wang, L.S.; Song, H.Y. A novel hirudin derivative characterized with anti-platelet aggregations and thrombin inhibition (2008), J. Thromb. Thrombolysis, 28, 230-237.
[Kovach 2009] Kovach, I.M.; Kelley, P.; Eddy, C.; Jordan, F.; Baykal, A. Proton bridging in the interactions of thrombin with small inhibitors (2009), Biochemistry, 48, 7296-7304.
[Lima 2009] Lima, L.M.; Becker, C.F.; Giesel, G.M.; Marques, A.F.; Cargnelutti, M.T.; de Oliveira Neto, M.; Monteiro, R.Q.; Verli, H.; Polikarpov, I. Structural and thermodynamic analysis of thrombin:suramin interaction in solution and crystal phases (2009), Biochim. Biophys. Acta, 1794, 873-881.
[Verghese 2009] Verghese, J.; Liang, A.; Sidhu, P.P.; Hindle, M.; Zhou, Q.; Desai, U.R. First steps in the direction of synthetic, allosteric, direct inhibitors of thrombin and factor Xa (2009), Bioorg. Med. Chem. Lett., 19, 4126-4129.
[Stangier 2009] Stangier, J.; Clemens, A. Pharmacology, pharmacokinetics, and pharmacodynamics of dabigatran etexilate, an oral direct thrombin inhibitor (2009), Clin. Appl. Thromb. Hemost., 15, 9S-16S.
[Turpie 2009] Turpie, A.G. Direct Factor Xa and direct thrombin inhibitors: a clinical trial update (2009), Curr. Opin. Drug Discov. Devel., 12, 497-508.
[Schaden 2010] Schaden, E.; Kozek-Langenecker, S.A. Direct thrombin inhibitors: pharmacology and application in intensive care medicine (2010), Intensive Care Med., 36, 1127-1137.
[Nicolotti 2010] Nicolotti, O.; Giangreco, I.; Miscioscia, T.F.; Convertino, M.; Leonetti, F.; Pisani, L.; Carotti, A. Screening of benzamidine-based thrombin inhibitors via a linear interaction energy in continuum electrostatics model (2010), J. Comput. Aided Mol. Des., 24, 117-129.
[Lu 2010] Lu, T.; Markotan, T.; Ballentine, S.K.; Giardino, E.C.; Spurlino, J.; Crysler, C.S.; Brown, K.; Maryanoff, B.E.; Tomczuk, B.E.; Damiano, B.P.; Shukla, U.; End, D.; Andrade-Gordon, P.; Bone, R.F.; Player, M.R. Discovery and clinical evaluation of 1-{N-[2-(amidinoaminooxy)ethyl]amino}carbonylmethyl-6-methyl-3-[2,2-difluoro-2-phenylethylamino]pyrazinone (RWJ-671818), a thrombin inhibitor with an oxyguanidine P1 motif (2010), J. Med. Chem., 53, 1843-1856.
[Muley 2010] Muley, L.; Baum, B.; Smolinski, M.; Freindorf, M.; Heine, A.; Klebe, G.; Hangauer, D.G. Enhancement of hydrophobic interactions and hydrogen bond strength by cooperativity: synthesis, modeling, and molecular dynamics simulations of a congeneric series of thrombin inhibitors (2010), J. Med. Chem., 53, 2126-2135.
[Baum 2009] Baum, B.; Muley, L.; Heine, A.; Smolinski, M.; Hangauer, D.; Klebe, G. Think twice: understanding the high potency of bis(phenyl)methane inhibitors of thrombin (2009), J. Mol. Biol., 391, 552-564.
[Thevenet 2009] Thevenet, J.; Angelillo-Scherrer, A.; Price, M.; Hirt, L. Coagulation factor Xa activates thrombin in ischemic neural tissue (2009), J. Neurochem., 111, 828-836.
[Argueelles 2010] Argueelles, S.; Herrera, A.J.; Carreno-Mueller, E.; de Pablos, R.M.; Villaran, R.F.; Espinosa-Oliva, A.M.; Machado, A.; Cano, J. Degeneration of dopaminergic neurons induced by thrombin injection in the substantia nigra of the rat is enhanced by dexamethasone: role of monoamine oxidase enzyme (2010), Neurotoxicology, 31, 55-66.
[Osipov 2010] Osipov, A.V.; Filkin, S.Y.; Makarova, Y.V.; Tsetlin, V.I.; Utkin, Y.N. A new type of thrombin inhibitor, noncytotoxic phospholipase A2, from the Naja haje cobra venom (2010), Toxicon, 55, 186-194.
[Russo Krauss 2010] Russo Krauss, I.; Merlino, A.; Randazzo, A.; Mazzarella, L.; Sica, F. Crystallization and preliminary X-ray analysis of the complex of human alpha-thrombin with a modified thrombin-binding aptamer (2010), Acta Crystallogr. Sect. F, 66, 961-963.
[Zavyalova 2012] Zavyalova, E.G.; Protopopova, A.D.; Yaminsky, I.V.; Kopylov, A.M. Kinetic characterization of inhibition of human thrombin with DNA aptamers by turbidimetric assay (2012), Anal. Biochem., 421, 234-239.
[Kawanami 2011] Kawanami, D.; Matoba, K.; Kanazawa, Y.; Ishizawa, S.; Yokota, T.; Utsunomiya, K. Thrombin induces MCP-1 expression through Rho-kinase and subsequent p38MAPK/NF-kappaB signaling pathway activation in vascular endothelial cells (2011), Biochem. Biophys. Res. Commun., 411, 798-803.
[Siles 2011] Siles, R.; Kawasaki, Y.; Ross, P.; Freire, E. Synthesis and biochemical evaluation of triazole/tetrazole-containing sulfonamides against thrombin and related serine proteases (2011), Bioorg. Med. Chem. Lett., 21, 5305-5309.
[Kerk 2010] Kerk, N.; Strozyk, E.A.; Poeppelmann, B.; Schneider, S.W. The mechanism of melanoma-associated thrombin activity and von Willebrand factor release from endothelial cells (2010), J. Invest. Dermatol., 130, 2259-2268.
[Koh 2011] Koh, C.Y.; Kumar, S.; Kazimirova, M.; Nuttall, P.A.; Radhakrishnan, U.P.; Kim, S.; Jagadeeswaran, P.; Imamura, T.; Mizuguchi, J.; Iwanaga, S.; Swaminathan, K.; Kini, R.M. Crystal structure of thrombin in complex with s-variegin: insights of a novel mechanism of inhibition and design of tunable thrombin inhibitors (2011), PLoS ONE, 6, e26367.
[Liu 2010] Liu, L.; Ma, H.; Yang, N.; Tang, Y.; Guo, J.; Tao, W.; Duan, J. A series of natural flavonoids as thrombin inhibitors: structure-activity relationships (2010), Thromb. Res., 126, e365-e378.
[Winquist 2013] Winquist, J.; Geschwindner, S.; Xue, Y.; Gustavsson, L.; Musil, D.; Deinum, J.; Danielson, U.H. Identification of structural-kinetic and structural-thermodynamic relationships for thrombin inhibitors (2013), Biochemistry, 52, 613-626.
[Zavyalova 2015] Zavyalova, E.; Kopylov, A. Multiple inhibitory kinetics reveal an allosteric interplay among thrombin functional sites (2015), Thromb. Res., 135, 212-216.
[Li 2018] Li, A.; Zhang, C.; Wang, J.; Wang, J.; Jiang, H.; Li, J.; Ma, X.; Zhang, W.; Lu, Y. Cloning, expression, purification and bioactivity evaluation of a thrombin-like enzyme from Deinagkistrodon acutus venom gland library (2018), Biotechnol. Lett., 40, 93-102 .